Imam2013 - Metabolic network in Rhodobacter sphaeroides (iRsp1140) (BioModels MODEL1304240000): D-Alanine, D-Glutamine and D-glutamate metabolism
Organism: Cereibacter sphaeroides
4 reactions and 3 genes.

- D-Alanine + 2-Oxoglutarate <-> Pyruvate + D-Glutamate in the cytosol. branched chain amino acid: 2-keto-4-methylthiobutyrate aminotransferase, encoded by RSP_1768 or RSP_3455.
- D-Phenylalanine + 2-Oxoglutarate <-> Phenylpyruvate + D-Glutamate in the cytosol. branched chain amino acid: 2-keto-4-methylthiobutyrate aminotransferase, encoded by RSP_1768 or RSP_3455.
- L-Glutamate <-> D-Glutamate in the cytosol. glutamate racemase, encoded by RSP_2947.
- D-Aspartate + D-4-Hydroxy-2-oxoglutarate <-> Oxaloacetate + L-erythro-4-Hydroxyglutamate + H in the cytosol. branched chain amino acid: 2-keto-4-methylthiobutyrate aminotransferase, encoded by RSP_1768 or RSP_3455.

Genes: RSP_1768, RSP_3455, RSP_2947